Relations of Homo sapiens RBM4 in Comparative Toxicogenomics Database, through Pathway Commons
Pathway Commons computed the links between genes from records about chemicals. Many just mean that two genes share a chemical or a treatment in the cited papers.

RBM4 has its state changed by OGA.
RBM4 is affected by 2-methylcholine [PMID 21179406]; 5-aza-2'-deoxycytidine [PMID 21095227]; Aflatoxin B2 alpha [PMID 30157460]; CGP 52608 [PMID 28238834]; Delta(9)-tetrahydrocannabinol [PMID 16597638, 18454173]; FR900359 [PMID 37730182]; N(alpha)-methyl-L-tryptophan [PMID 31054353]; SB 203580 [PMID 17284590]; Selenium [PMID 19244175]; Vitamin E [PMID 19244175]; acrylamide [PMID 32763439]; aflatoxin B1 [PMID 27153756, 30157460]; arsenite(3-) [PMID 23974009]; benzo[a]pyrene [PMID 27901495, 30157460]; benzo[e]pyrene [PMID 30157460]; bisphenol A [PMID 37567409]; caffeine [PMID 35688186]; cisplatin [PMID 27392435]; copper(II) sulfate [PMID 19549813]; cyclosporin A [PMID 21163907]; doxorubicin [PMID 29803840]; enzyme inhibitor [PMID 23301498]; hydralazine [PMID 17183730]; ivermectin [PMID 32959892]; methapyrilene [PMID 30157460].
RBM4 is affected by methylarsonous acid [PMID 23487506]; methylmercury chloride [PMID 23179753, 28001369]; quartz [PMID 27917503]; quercetin [PMID 15221776]; ribonucleotide; silicon dioxide [PMID 27917503]; sodium arsenite [PMID 17284590]; testosterone [PMID 33359661]; trichostatin A [PMID 26272509]; urethane [PMID 28818685]; valproic acid [PMID 17183730, 23179753, 24383497, 25192806, 25979313, 26272509 and 1 more].
RBM4 is in a complex with EIF4A1; EIF4E; RORA.